Relations of Homo sapiens CXorf38 in Comparative Toxicogenomics Database, through Pathway Commons

CXorf38 is affected by FR900359 [PMID 37730182]; coumarin [PMID 35688186].